Diminished differentiation of activated B lymphocytes leads to Reduced antibody production
Key event relationship 3701, AOP-Wiki
Upstream event: Diminished differentiation of activated B lymphocytes
Downstream event: Reduced antibody production

Part of:
- PPARgamma activation leads to a diminished vaccine response (AOP 618)